Curated chemical-gene interactions, Comparative Toxicogenomics Database
Organism: Mus musculus

Effects on cell and tissue processes:
- the compound results in decreased viral RNA genome replication, in Bone Marrow, Macrophages (PMID 33051211)

Compound: SBI-797812 (MeSH C000718572)
